(+)-cis-verbenol (cpd25452) in ModelSEED biochemistry

formula C10H16O, charge 0, mass 152.0; SMILES CC1=C[C@H](O)[C@H]2C[C@@H]1C2(C)C; InChIKey WONIGEXYPVIKFS-YIZRAAEISA-N

MetaCyc CPD-8832

Formed in:
- NADPH + 4-isopropylcyclohexenecarbaldehyde => NADP + H+ + (+)-cis-verbenol (rxn35900, EC 1.1.1.71)
- NADH + 4-isopropylcyclohexenecarbaldehyde => NAD + H+ + (+)-cis-verbenol (rxn35901, EC 1.1.1.71)
- NADPH + (R)-(+)-Citronellal => NADP + 3 H+ + (+)-cis-verbenol (rxn35965, EC 1.1.1.71)
- NADH + (R)-(+)-Citronellal => NAD + 3 H+ + (+)-cis-verbenol (rxn35966, EC 1.1.1.71)
- NADPH + (S)-(-)-Citronellal => NADP + 3 H+ + (+)-cis-verbenol (rxn36180, EC 1.1.1.71)
- NADH + (S)-(-)-Citronellal => NAD + 3 H+ + (+)-cis-verbenol (rxn36181, EC 1.1.1.71)
- NADPH + Decanal => NADP + 5 H+ + (+)-cis-verbenol (rxn36196, EC 1.1.1.71)
- NADH + Decanal => NAD + 5 H+ + (+)-cis-verbenol (rxn36197, EC 1.1.1.71)
- NADPH + Geranial => NADP + H+ + (+)-cis-verbenol (rxn36296, EC 1.1.1.71)
- NADH + Geranial => NAD + H+ + (+)-cis-verbenol (rxn36297, EC 1.1.1.71)